Particulate Matter (part 41 of 42)
Mus musculus, Comparative Toxicogenomics Database, MeSH D052638

- Particulate Matter promotes the reaction [Potassium results in increased positive regulation of artery smooth muscle contraction], in Aorta (PMID 27128347)
- APP affects the reaction [[Air Pollutants results in increased abundance of Particulate Matter] which results in increased positive regulation of astrocyte activation], in Hippocampus, Astrocytes (PMID 37074955)
- [Air Pollutants results in increased abundance of Particulate Matter] which results in increased positive regulation of autophagosome assembly, in Brain (PMID 34037319)
- [Air Pollutants results in increased abundance of Particulate Matter] which results in increased positive regulation of autophagosome assembly, in Microglia, Cell Line, Transformed (PMID 34037319)
- [Air Pollutants results in increased abundance of Particulate Matter] which results in increased positive regulation of autophagosome assembly, in Spermatogonia (PMID 37858773)
- Oils, Volatile inhibits the reaction [[Air Pollutants results in increased abundance of Particulate Matter] which results in increased positive regulation of autophagosome assembly], in Brain (PMID 34037319)
- Oils, Volatile inhibits the reaction [[Air Pollutants results in increased abundance of Particulate Matter] which results in increased positive regulation of autophagosome assembly], in Microglia, Cell Line, Transformed (PMID 34037319)
- Particulate Matter results in increased positive regulation of autophagosome assembly, in Hippocampus, Neurons, Cell Line (PMID 38237716)
- Sirolimus promotes the reaction [Particulate Matter results in increased positive regulation of autophagosome assembly], in Hippocampus, Neurons, Cell Line (PMID 38237716)
- 3-methyladenine inhibits the reaction [[Air Pollutants results in increased abundance of Particulate Matter] which results in increased positive regulation of autophagy], in Spermatogonia (PMID 37858773)
- [Air Pollutants results in increased abundance of Particulate Matter] which results in increased positive regulation of autophagy, in Spermatogonia (PMID 37858773)
- Particulate Matter results in increased positive regulation of beta-galactosidase activity, in CD8-Positive T-Lymphocytes (PMID 40172909)
- Particulate Matter results in increased positive regulation of beta-galactosidase activity, in Endothelial Progenitor Cells (PMID 40172909)
- [nickel sulfate co-treated with Particulate Matter] results in increased positive regulation of cAMP-dependent protein kinase activity, in Liver (PMID 23126276)
- Particulate Matter promotes the reaction [Palmitates results in increased positive regulation of cell death], in Liver, Hepatocytes, Cells, Cultured (PMID 29864471)
- Particulate Matter results in increased positive regulation of cell death, in Pars Compacta, Neurons (PMID 24486957)
- Particulate Matter promotes the reaction [Dietary Fats results in increased positive regulation of cell size], in Intra-Abdominal Fat, Adipocytes, White (PMID 27128347)
- Particulate Matter results in increased positive regulation of cell size, in Myocytes, Cardiac (PMID 29540651)
- [Air Pollutants results in increased abundance of Particulate Matter] which results in increased positive regulation of cellular extravasation, in Lung, Macrophages, Alveolar (PMID 34331613)
- [Air Pollutants results in increased abundance of Particulate Matter] which results in increased positive regulation of cellular extravasation, in Lung, Neutrophils (PMID 34331613)
- [Air Pollutants results in increased abundance of Particulate Matter] which results in increased positive regulation of cellular extravasation, in Lung, Lymphocytes (PMID 34331613)
- Particulate Matter affects positive regulation of cellular extravasation, in Lung (PMID 27377055)
- [[Particulate Matter co-treated with Methylene Chloride] results in increased abundance of Polycyclic Aromatic Hydrocarbons] which results in increased positive regulation of cellular extravasation, in Lung, Leukocytes (PMID 29335169)
- [Particulate Matter co-treated with Sulfur Dioxide co-treated with Nitrogen Dioxide] results in increased positive regulation of cellular extravasation, in Brain, Leukocytes (PMID 27521637)
- [[Particulate Matter co-treated with Water] results in increased abundance of Metals] which results in increased positive regulation of cellular extravasation, in Lung, Leukocytes (PMID 29335169)
- Particulate Matter results in increased positive regulation of cellular extravasation, in Heart, Leukocytes (PMID 29540651)
- Particulate Matter results in increased positive regulation of cellular extravasation, in Lung, Leukocytes (PMID 29540228, 29540651)
- Particulate Matter promotes the reaction [ovalbumin-alum results in increased positive regulation of collagen biosynthetic process], in Lung (PMID 29540228)
- Particulate Matter results in increased positive regulation of collagen biosynthetic process, in Lung (PMID 29540228)
- ACE2 gene mutant form promotes the reaction [Particulate Matter results in increased positive regulation of cytokine production involved in inflammatory response], in Lung (PMID 29559844)
- ADRA2B promotes the reaction [Particulate Matter results in increased positive regulation of cytokine production involved in inflammatory response], in Brain (PMID 30812033)
- [[Air Pollutants results in increased abundance of Particulate Matter] which results in increased positive regulation of cytokine production involved in inflammatory response] which results in increased expression of and results in increased secretion of CXCL1 protein, in Lung (PMID 30682754)
- [[Air Pollutants results in increased abundance of Particulate Matter] which results in increased positive regulation of cytokine production involved in inflammatory response] which results in increased expression of and results in increased secretion of IL6 protein, in Lung (PMID 30682754)
- andrographolide inhibits the reaction [[Tobacco Smoke Pollution results in increased abundance of Particulate Matter] which results in increased positive regulation of cytokine production involved in inflammatory response], in Serum (PMID 37987454)
- [[Coal results in increased abundance of Particulate Matter] which co-treated with OVA protein] results in increased positive regulation of cytokine production involved in inflammatory response, in Lung (PMID 30713661)
- Particulate Matter results in increased positive regulation of cytokine production involved in inflammatory response, in Brain (PMID 30812033)
- Particulate Matter results in increased positive regulation of cytokine production involved in inflammatory response, in Lung (PMID 29559844)
- Particulate Matter results in increased positive regulation of cytokine production involved in inflammatory response, in Lung, Neutrophils (PMID 39656800)
- [[Smoke results in increased abundance of Particulate Matter] which results in increased positive regulation of cytokine production involved in inflammatory response] which results in increased secretion of CCL3 protein, in Lung (PMID 34865172)
- [[Smoke results in increased abundance of Particulate Matter] which results in increased positive regulation of cytokine production involved in inflammatory response] which results in increased secretion of CXCL10 protein, in Lung (PMID 34865172)
- [[Smoke results in increased abundance of Particulate Matter] which results in increased positive regulation of cytokine production involved in inflammatory response] which results in increased secretion of CXCL10 protein, in Bone Marrow (PMID 34865172)
- [[Smoke results in increased abundance of Particulate Matter] which results in increased positive regulation of cytokine production involved in inflammatory response] which results in increased secretion of CXCL2 protein, in Lung (PMID 34865172)
- [[Smoke results in increased abundance of Particulate Matter] which results in increased positive regulation of cytokine production involved in inflammatory response] which results in increased secretion of CXCL2 protein, in Bone Marrow (PMID 34865172)
- [[Smoke results in increased abundance of Particulate Matter] which results in increased positive regulation of cytokine production involved in inflammatory response] which results in increased secretion of IL17A protein, in Lung (PMID 34865172)
- [Tobacco Smoke Pollution results in increased abundance of Particulate Matter] which results in increased positive regulation of cytokine production involved in inflammatory response, in Serum (PMID 37987454)
- [Smoke results in increased abundance of Particulate Matter] which results in increased positive regulation of endothelial cell activation, in Brain, Endothelial Cells (PMID 34865172)
- Particulate Matter inhibits the reaction [ovalbumin-alum results in increased positive regulation of eosinophil extravasation], in Lung (PMID 29724254)
- Particulate Matter promotes the reaction [[ovalbumin-alum co-treated with Ovalbumin] results in increased positive regulation of eosinophil extravasation], in Nasal Mucosa (PMID 30481581)
- Particulate Matter promotes the reaction [ovalbumin-alum results in increased positive regulation of eosinophil extravasation], in Lung, Eosinophils (PMID 29540228)
- Particulate Matter results in increased positive regulation of eosinophil extravasation, in Lung, Eosinophils (PMID 29540228)
- [Air Pollutants results in increased abundance of Particulate Matter] which results in increased positive regulation of ferroptosis, in Neural Stem Cells, Cell Line, Tumor (PMID 35608139)
- ferrostatin-1 inhibits the reaction [[Air Pollutants results in increased abundance of Particulate Matter] which results in increased positive regulation of ferroptosis], in Neural Stem Cells, Cell Line, Tumor (PMID 35608139)
- [Particulate Matter results in increased positive regulation of follicle-stimulating hormone secretion] which results in increased secretion of FSHB protein, in Plasma (PMID 38649348)
- 2-(2-amino-3-methoxyphenyl)-4H-1-benzopyran-4-one inhibits the reaction [Particulate Matter promotes the reaction [[ovalbumin-alum co-treated with Ovalbumin] results in increased positive regulation of immunoglobulin production]], in Serum (PMID 30481581)
- Decitabine inhibits the reaction [Particulate Matter promotes the reaction [[ovalbumin-alum co-treated with Ovalbumin] results in increased positive regulation of immunoglobulin production]], in Serum (PMID 30481581)
- Particulate Matter promotes the reaction [Antigens, Dermatophagoides results in increased positive regulation of immunoglobulin production], in Serum (PMID 29846732)
- Particulate Matter promotes the reaction [[ovalbumin-alum co-treated with Ovalbumin] results in increased positive regulation of immunoglobulin production], in Serum (PMID 30481581)
- [Air Pollutants results in increased abundance of Particulate Matter] which results in increased positive regulation of inflammatory response, in Lung (PMID 34331613)
- [Dietary Fats co-treated with Particulate Matter] results in increased positive regulation of inflammatory response, in Intra-Abdominal Fat (PMID 27128347)
- MYD88 gene mutant form inhibits the reaction [Particulate Matter results in increased positive regulation of inflammatory response], in Macrophages, Cells, Cultured (PMID 27393915)
- [[Particulate Matter co-treated with Methylene Chloride] results in increased abundance of Polycyclic Aromatic Hydrocarbons] which results in increased positive regulation of inflammatory response, in Liver (PMID 29335169)
- [[Particulate Matter co-treated with Methylene Chloride] results in increased abundance of Polycyclic Aromatic Hydrocarbons] which results in increased positive regulation of inflammatory response, in Lung (PMID 29335169)
- Particulate Matter results in increased positive regulation of inflammatory response, in RAW 264.7 Cells (PMID 27393915)
- Particulate Matter results in increased positive regulation of inflammatory response, in Macrophages, Cells, Cultured (PMID 27393915)
- Polymyxin B inhibits the reaction [Particulate Matter results in increased positive regulation of inflammatory response], in RAW 264.7 Cells (PMID 27393915)
- [Smoke results in increased abundance of Particulate Matter] which results in increased positive regulation of inflammatory response, in Brain (PMID 34865172)
- [[Smoke results in increased abundance of Particulate Matter] which results in increased positive regulation of inflammatory response] which results in increased expression of CCL2 protein, in Brain, Microglia (PMID 34865172)
- [[Smoke results in increased abundance of Particulate Matter] which results in increased positive regulation of inflammatory response] which results in increased expression of NOS2 protein, in Brain, Microglia (PMID 34865172)
- TLR2 gene mutant form inhibits the reaction [Particulate Matter results in increased positive regulation of inflammatory response], in Macrophages, Cells, Cultured (PMID 27393915)
- TLR4 gene mutant form inhibits the reaction [Particulate Matter results in increased positive regulation of inflammatory response], in Macrophages, Cells, Cultured (PMID 27393915)
- Particulate Matter results in increased positive regulation of inflammatory response to antigenic stimulus, in Nasal Mucosa (PMID 30481581)
- Particulate Matter results in increased positive regulation of inflammatory response to antigenic stimulus, in Lung (PMID 29540228)
- [Particulate Matter results in increased positive regulation of inflammatory response to antigenic stimulus] results in increased susceptibility to [ovalbumin-alum co-treated with Ovalbumin], in Nasal Mucosa (PMID 30481581)
- [Particulate Matter results in increased positive regulation of inflammatory response to antigenic stimulus] which results in increased susceptibility to ovalbumin-alum, in Lung (PMID 29540228)
- N-(3,5-bis(trifluoromethyl)phenyl)-5-chloro-2-hydroxybenzamide inhibits the reaction [Particulate Matter results in increased positive regulation of insulin secretion], in Blood (PMID 29635361)
- N-(3,5-bis(trifluoromethyl)phenyl)-5-chloro-2-hydroxybenzamide inhibits the reaction [[Particulate Matter results in increased positive regulation of insulin secretion] which results in increased secretion of INS1 protein], in Blood (PMID 29635361)
- Particulate Matter results in increased positive regulation of insulin secretion, in Blood (PMID 29635361)
- [Particulate Matter results in increased positive regulation of insulin secretion] which results in increased secretion of INS1 protein, in Blood (PMID 29635361)
- Particulate Matter results in increased positive regulation of interleukin-12 production, in Brain (PMID 30812033)
- ADRA2B promotes the reaction [Particulate Matter results in increased positive regulation of interleukin-6 production], in Brain (PMID 30812033)
- Particulate Matter affects positive regulation of interleukin-6 production, in Lung (PMID 24045146)
- Particulate Matter promotes the reaction [nickel sulfate results in increased positive regulation of leukocyte tethering or rolling], in Muscle, Skeletal, Microvessels (PMID 23126276)
- Particulate Matter results in increased positive regulation of lipid catabolic process, in Hippocampus, Neurons, Cell Line (PMID 38237716)
- Sirolimus inhibits the reaction [Particulate Matter results in increased positive regulation of lipid catabolic process], in Hippocampus, Neurons, Cell Line (PMID 38237716)
- [Particulate Matter results in increased positive regulation of luteinizing hormone secretion] which results in increased secretion of LHB protein, in Plasma (PMID 38649348)
- 2-methyl-2H-pyrazole-3-carboxylic acid (2-methyl-4-o-tolylazophenyl)amide inhibits the reaction [Particulate Matter results in increased positive regulation of lymphocyte chemotaxis], in Lung (PMID 29724254)
- IL23A gene mutant form inhibits the reaction [Particulate Matter results in increased positive regulation of lymphocyte chemotaxis], in Lung (PMID 29724254)
- Particulate Matter results in increased positive regulation of lymphocyte chemotaxis, in Lung (PMID 29107863, 29724254)
- [Vehicle Emissions results in increased abundance of Particulate Matter] promotes the reaction [OVAL protein results in increased positive regulation of lymphocyte chemotaxis], in Lung, Lymphocytes (PMID 24365139)
- N-(3,5-bis(trifluoromethyl)phenyl)-5-chloro-2-hydroxybenzamide inhibits the reaction [Particulate Matter results in increased positive regulation of macrophage activation], in Macrophages (PMID 29635361)
- Particulate Matter results in increased positive regulation of macrophage activation, in Macrophages (PMID 29635361)
- Particulate Matter results in increased positive regulation of macrophage activation, in Liver, Kupffer Cells, Cells, Cultured (PMID 29864471)
- CCR2 gene mutant form inhibits the reaction [Particulate Matter results in increased positive regulation of macrophage chemotaxis], in Adipose Tissue (PMID 28253935)
- Particulate Matter results in increased positive regulation of macrophage chemotaxis, in Lung (PMID 26735168, 28351761, 28655636)
- Particulate Matter results in increased positive regulation of macrophage chemotaxis, in Adipose Tissue (PMID 28253935)
- Particulate Matter results in increased positive regulation of macrophage chemotaxis, in Lung, Macrophages, Alveolar (PMID 34271066)
- [Vehicle Emissions results in increased abundance of Particulate Matter] promotes the reaction [OVAL protein results in increased positive regulation of macrophage chemotaxis], in Lung, Macrophages (PMID 24365139)
- [[Air Pollutants results in increased abundance of Particulate Matter] which results in increased abundance of Magnetite Nanoparticles] which results in increased positive regulation of macrophage derived foam cell differentiation, in Aorta, Foam Cells (PMID 35913497)
- APP affects the reaction [[Air Pollutants results in increased abundance of Particulate Matter] which results in increased positive regulation of microglial cell activation], in Hippocampus, Microglia (PMID 37074955)
- Minocycline inhibits the reaction [Particulate Matter results in increased positive regulation of microglial cell activation], in Microglia, Cells, Cultured (PMID 27543421)
- Minocycline inhibits the reaction [[Particulate Matter results in increased positive regulation of microglial cell activation] which results in increased positive regulation of neuron death], in Cerebellar Cortex, Neurons, Cells, Cultured (PMID 27543421)
- Particulate Matter results in increased positive regulation of microglial cell activation, in Microglia, Cells, Cultured (PMID 27543421)
- Particulate Matter results in increased positive regulation of microglial cell activation, in Olfactory Bulb (PMID 27865893)
- Particulate Matter results in increased positive regulation of microglial cell activation, in Hippocampus (PMID 27865893)
- Particulate Matter results in increased positive regulation of microglial cell activation, in Corpus Callosum, Microglia (PMID 28087836)
- [Particulate Matter results in increased positive regulation of microglial cell activation] which results in increased positive regulation of neuron death, in Cerebellar Cortex, Neurons, Cells, Cultured (PMID 27543421)
- Pioglitazone inhibits the reaction [Particulate Matter results in increased positive regulation of microglial cell activation], in Microglia, Cells, Cultured (PMID 27543421)
- Pioglitazone inhibits the reaction [[Particulate Matter results in increased positive regulation of microglial cell activation] which results in increased positive regulation of neuron death], in Cerebellar Cortex, Neurons, Cells, Cultured (PMID 27543421)
- [Smoke results in increased abundance of Particulate Matter] which results in increased positive regulation of microglial cell activation, in Brain, Microglia (PMID 34865172)
- CCR2 gene mutant form inhibits the reaction [Particulate Matter results in increased positive regulation of monocyte extravasation], in Lung, Dendritic Cells (PMID 21906792)
- CCR6 gene mutant form inhibits the reaction [Particulate Matter results in increased positive regulation of monocyte extravasation], in Lung, Dendritic Cells (PMID 21906792)
- Particulate Matter results in increased positive regulation of monocyte extravasation, in Lung, Dendritic Cells (PMID 21906792)
- Particulate Matter results in increased positive regulation of monocyte extravasation, in Lung (PMID 26735168)
- [ovalbumin-alum co-treated with Particulate Matter] results in increased positive regulation of mucus secretion, in Lung (PMID 29540228)
- Particulate Matter results in increased positive regulation of MyD88-dependent toll-like receptor signaling pathway, in Liver (PMID 29176715)
- [Vehicle Emissions results in increased abundance of Particulate Matter] promotes the reaction [OVAL protein results in increased positive regulation of natural killer cell cytokine production], in Spleen, Killer Cells, Natural (PMID 24365139)
- [Particulate Matter co-treated with Sulfur Dioxide co-treated with Nitrogen Dioxide] results in increased positive regulation of necrotic cell death, in Brain, Neurons (PMID 27521637)
- Particulate Matter results in increased positive regulation of neutrophil chemotaxis, in Lung (PMID 28351761)
- Particulate Matter results in increased positive regulation of neutrophil chemotaxis, in Lung, Macrophages, Alveolar (PMID 34271066)
- [Vehicle Emissions results in increased abundance of Particulate Matter] promotes the reaction [OVAL protein results in increased positive regulation of neutrophil chemotaxis], in Lung, Neutrophils (PMID 24365139)
- 2-methyl-2H-pyrazole-3-carboxylic acid (2-methyl-4-o-tolylazophenyl)amide inhibits the reaction [Particulate Matter results in increased positive regulation of neutrophil extravasation], in Lung (PMID 29724254)
- 3-methyladenine inhibits the reaction [Particulate Matter results in increased positive regulation of neutrophil extravasation], in Lung (PMID 28867211)
- [chelex results in decreased abundance of Metals] inhibits the reaction [Particulate Matter results in increased positive regulation of neutrophil extravasation], in Lung (PMID 26735168)
- IL17RA gene mutant form inhibits the reaction [Particulate Matter promotes the reaction [ovalbumin-alum results in increased positive regulation of neutrophil extravasation]], in Lung (PMID 29724254)
- IL23A gene mutant form inhibits the reaction [Particulate Matter results in increased positive regulation of neutrophil extravasation], in Lung (PMID 29724254)
- [[Particulate Matter co-treated with Methylene Chloride] results in increased abundance of Polycyclic Aromatic Hydrocarbons] which results in increased positive regulation of neutrophil extravasation, in Lung, Neutrophils (PMID 29335169)
- [[Particulate Matter co-treated with Water] results in increased abundance of Metals] which results in increased positive regulation of neutrophil extravasation, in Lung, Neutrophils (PMID 29335169)
- Particulate Matter promotes the reaction [ovalbumin-alum results in increased positive regulation of neutrophil extravasation], in Lung (PMID 29724254)
- Particulate Matter promotes the reaction [ovalbumin-alum results in increased positive regulation of neutrophil extravasation], in Lung, Neutrophils (PMID 29540228)
- Particulate Matter results in increased positive regulation of neutrophil extravasation, in Lung (PMID 26735168, 28698096, 28867211)
- Particulate Matter results in increased positive regulation of neutrophil extravasation, in Lung, Neutrophils (PMID 29540228, 39656800)
- [Smoke results in increased abundance of Particulate Matter] which results in increased positive regulation of neutrophil extravasation, in Brain, Neutrophils (PMID 34865172)
- spautin-1 inhibits the reaction [Particulate Matter results in increased positive regulation of neutrophil extravasation], in Lung (PMID 28867211)
- Particulate Matter results in increased positive regulation of NF-kappaB transcription factor activity, in RAW 264.7 Cells (PMID 27393915)
- Polymyxin B inhibits the reaction [Particulate Matter results in increased positive regulation of NF-kappaB transcription factor activity], in RAW 264.7 Cells (PMID 27393915)
- [Air Pollutants results in increased abundance of Particulate Matter] which results in increased positive regulation of nitric oxide biosynthetic process, in Neural Stem Cells, Cell Line, Tumor (PMID 35608139)
- Particulate Matter results in increased positive regulation of NLRP3 inflammasome complex assembly, in Hippocampus, Neurons, Cell Line, Microglia, Cell Line, Transformed (PMID 38237716)
- Sirolimus inhibits the reaction [Particulate Matter results in increased positive regulation of NLRP3 inflammasome complex assembly], in Hippocampus, Neurons, Cell Line, Microglia, Cell Line, Transformed (PMID 38237716)
- Particulate Matter results in increased positive regulation of protein localization to nucleus, in Heart (PMID 35285579)
- [Particulate Matter results in increased positive regulation of protein localization to nucleus] which affects the localization of RELA protein modified form, in Heart (PMID 35285579)
- undecan-2-one inhibits the reaction [Particulate Matter results in increased positive regulation of protein localization to nucleus], in Heart (PMID 35285579)
- undecan-2-one inhibits the reaction [[Particulate Matter results in increased positive regulation of protein localization to nucleus] which affects the localization of RELA protein modified form], in Heart (PMID 35285579)
- andrographolide inhibits the reaction [[Tobacco Smoke Pollution results in increased abundance of Particulate Matter] which results in increased positive regulation of pyroptosis], in Pancreas (PMID 37987454)
- Particulate Matter results in increased positive regulation of pyroptosis, in Lung (PMID 38705442)
- peoniflorin inhibits the reaction [Particulate Matter results in increased positive regulation of pyroptosis], in Lung (PMID 38705442)
- [Tobacco Smoke Pollution results in increased abundance of Particulate Matter] which results in increased positive regulation of pyroptosis, in Pancreas (PMID 37987454)
- [Air Pollutants results in increased abundance of Particulate Matter] which results in increased positive regulation of reactive oxygen species biosynthetic process, in Microglia, Cell Line, Transformed (PMID 34037319)
- [Air Pollutants results in increased abundance of Particulate Matter] which results in increased positive regulation of reactive oxygen species biosynthetic process, in Neural Stem Cells, Cell Line, Tumor (PMID 35608139)
- [chelex results in decreased abundance of Metals] inhibits the reaction [Particulate Matter results in increased positive regulation of reactive oxygen species biosynthetic process], in Lung (PMID 26735168)
- Oils, Volatile inhibits the reaction [[Air Pollutants results in increased abundance of Particulate Matter] which results in increased positive regulation of reactive oxygen species biosynthetic process], in Microglia, Cell Line, Transformed (PMID 34037319)
- Particulate Matter affects positive regulation of reactive oxygen species biosynthetic process, in Lung (PMID 27377055)
- [[Particulate Matter results in increased abundance of Arsenic] which results in increased positive regulation of reactive oxygen species biosynthetic process] which results in increased abundance of Reactive Oxygen Species, in RAW 264.7 Cells (PMID 32007923)
- [[Particulate Matter results in increased abundance of Cobalt] which results in increased positive regulation of reactive oxygen species biosynthetic process] which results in increased abundance of Reactive Oxygen Species, in RAW 264.7 Cells (PMID 32007923)
- [[Particulate Matter results in increased abundance of Copper] which results in increased positive regulation of reactive oxygen species biosynthetic process] which results in increased abundance of Reactive Oxygen Species, in RAW 264.7 Cells (PMID 32007923)
- [[Particulate Matter results in increased abundance of Iron] which results in increased positive regulation of reactive oxygen species biosynthetic process] which results in increased abundance of Reactive Oxygen Species, in RAW 264.7 Cells (PMID 32007923)
- [[Particulate Matter results in increased abundance of Manganese] which results in increased positive regulation of reactive oxygen species biosynthetic process] which results in increased abundance of Reactive Oxygen Species, in RAW 264.7 Cells (PMID 32007923)
- [[Particulate Matter results in increased abundance of Titanium] which results in increased positive regulation of reactive oxygen species biosynthetic process] which results in increased abundance of Reactive Oxygen Species, in RAW 264.7 Cells (PMID 32007923)
- Particulate Matter results in increased positive regulation of reactive oxygen species biosynthetic process, in Microglia, Cells, Cultured (PMID 27543421)
- Particulate Matter results in increased positive regulation of reactive oxygen species biosynthetic process, in Lung (PMID 26735168)
- Particulate Matter results in increased positive regulation of reactive oxygen species biosynthetic process, in Hippocampus, Neurons, Cell Line (PMID 38237716)
- Sirolimus inhibits the reaction [Particulate Matter results in increased positive regulation of reactive oxygen species biosynthetic process], in Hippocampus, Neurons, Cell Line (PMID 38237716)
- Particulate Matter inhibits the reaction [Dietary Fats results in increased positive regulation of sequestering of triglyceride], in Liver (PMID 29176715)
- Particulate Matter promotes the reaction [[Palmitates co-treated with Lipopolysaccharides] results in increased positive regulation of sequestering of triglyceride], in Liver, Hepatocytes, Cells, Cultured (PMID 29864471)
